Organism: Homo sapiens

Regulation collected from pathway and interaction resources:
- CREB1 (Cyclic AMP-responsive element-binding protein 1) induces transcription of [this gene product] [TransmiR; PMID 23696749]
- EGR1 (Early growth response protein 1) regulates transcription of [this gene product] [TransmiR; PMID 20811575]
- MYCN (N-myc proto-oncogene protein) represses transcription of [this gene product] [TransmiR; PMID 22382496]
- SOX10 (Transcription factor SOX-10) induces transcription of [this gene product] [TransmiR; PMID 28370559]
- ZEB1 (Zinc finger E-box-binding homeobox 1) represses transcription of [this gene product] [TransmiR; PMID 22908280]
- ZEB2 (Zinc finger E-box-binding homeobox 2) represses transcription of [this gene product] [TransmiR; PMID 22908280]

Target: hsa-miR-335
Identifier: MIMAT0000765